Organism: Streptococcus equi subsp. zooepidemicus MGCS10565
Source: RegPrecise 3
Regulator type: RNA regulatory element
Size: 1 genes in 1 operons
Method: comparative genomics reconstruction; positions are relative to the first gene's start codon

Regulated operons:
Operon atcL
  Element: AGTGACTATATCAAG... at -159 (score 68.1)
  atcL (Sez_1314): Calcium-transporting ATPase (EC 3.6.3.8)

Regulon: yybP-ykoY regulon
Regulator family: RF00080
Regulog: yybP-ykoY - Streptococcaceae
